RHEA:64104: 5-diphospho-1D-myo-inositol 1,2,3,4,6-pentakisphosphate + O-phospho-L-seryl-[protein] = O-diphospho-L-seryl-[protein] + 1D-myo-inositol hexakisphosphate

Left side:
- 5-diphospho-1D-myo-inositol 1,2,3,4,6-pentakisphosphate [5-diphospho-1D-myo-inositol pentakisphosphate(13−)]: CHEBI:58628; formula C6H6O27P7, charge -13; SMILES O=P([O-])([O-])O[C@H]1[C@@H](OP(=O)([O-])[O-])[C@H](OP(=O)([O-])[O-])[C@@H](OP(=O)([O-])OP(=O)([O-])[O-])[C@H](OP(=O)([O-])[O-])[C@H]1OP(=O)([O-])[O-]
- O-phospho-L-seryl-[protein]: GENERIC:11604; reactive part O-phospho-L-serine residue (CHEBI:83421)
Right side:
- O-diphospho-L-seryl-[protein]: GENERIC:16509; reactive part O-diphospho-L-serine residue (CHEBI:149682)
- 1D-myo-inositol hexakisphosphate [myo-inositol hexakisphosphate(12−)]: CHEBI:58130; formula C6H6O24P6, charge -12; SMILES O=P([O-])([O-])O[C@H]1[C@H](OP(=O)([O-])[O-])[C@@H](OP(=O)([O-])[O-])[C@H](OP(=O)([O-])[O-])[C@@H](OP(=O)([O-])[O-])[C@H]1OP(=O)([O-])[O-]
Reaction SMILES (left to right): O=P([O-])([O-])O[C@H]1[C@@H](OP(=O)([O-])[O-])[C@H](OP(=O)([O-])[O-])[C@@H](OP(=O)([O-])OP(=O)([O-])[O-])[C@H](OP(=O)([O-])[O-])[C@H]1OP(=O)([O-])[O-].*N[C@@H](COP(=O)([O-])[O-])C(*)=O>>*N[C@@H](COP(=O)([O-])OP(=O)([O-])[O-])C(*)=O.O=P([O-])([O-])O[C@H]1[C@H](OP(=O)([O-])[O-])[C@@H](OP(=O)([O-])[O-])[C@H](OP(=O)([O-])[O-])[C@@H](OP(=O)([O-])[O-])[C@H]1OP(=O)([O-])[O-]
Status: approved, chemically balanced.
Gene Ontology function: GO:0141090 protein serine pyrophosphorylase activity
Comment: This reaction can occur spontaneously.

Enzymes curated in Swiss-Prot (2 proteins, 2 organisms):
- Homo sapiens (Human): UAP1, UDP-N-acetylhexosamine pyrophosphorylase (Q16222; physiological direction left-to-right; experimental; PMID:36603579)
- Mus musculus (Mouse): Uap1, UDP-N-acetylhexosamine pyrophosphorylase (Q91YN5; physiological direction left-to-right; by similarity)

Literature: PMID:17873058
